Kinetic measurements of one enzymatic reaction
Mus musculus: Sulfotransferases (EC 2.8.2).
  forward direction; rate law Michaelis-Menten; recombinant; pH 6.8, 37 °C; Km(deacetylated N-sulfated Heparosan) 2e-05 M, concentration(3'-Phosphoadenylyl sulfate) 1e-06 M, concentration(deacetylated N-sulfated Heparosan) 0 to 0.0005 M
  forward direction; rate law Michaelis-Menten; recombinant; pH 6.8, 37 °C; concentration(3'-Phosphoadenylyl sulfate) 1e-06 M, Km(deacetylated N-sulfated Heparosan) 2e-05 M, concentration(deacetylated N-sulfated Heparosan) 0 to 0.0005 M
Mus musculus: Sulfotransferases (EC 2.8.2), Hs6st1 (Q9QYK5). Source: The occurrence of three isoforms of heparan sulfate 6-O-sulfotransferase having different specificities for hexuronic acid adjacent to the targeted N-sulfoglucosamine (PMID 10644753).
  forward direction; tissue brain; rate law Michaelis-Menten; recombinant; pH 6.8, 37 °C; concentration(3'-Phosphoadenylyl sulfate) 1e-06 M, Km(deacetylated N-sulfated Heparosan) 0.0001 M, concentration(deacetylated N-sulfated Heparosan) 0 to 0.0005 M

Reaction: 3'-Phosphoadenylyl sulfate + deacetylated N-sulfated Heparosan <-> Adenosine 3',5'-bisphosphate + deacetylated N-,6-O-sulfated Heparosan (SABIO-RK)